YPL247C (SGD:S000006168)
GO-CAM causal activity model. Organism: Saccharomyces cerevisiae S288C.

Annotated activities:
- YPL247C has no recorded molecular function [GO_REF:0000015]
- YPL247C has no recorded biological process [GO_REF:0000015]
Other statements:
- YPL247C (located in cytoplasm) [PMID 14562095]
- YPL247C (located in nucleus) [PMID 14562095]